A drug

Properties:
Formula: C6H6O2
Exact mass: 110.0368
Mol weight: 110.11

Efficacy:
Anti-acne, Disinfectant (topical), Keratolytic

The drug described above: Resorcinol (USP)
KEGG drug D00133
Also called: Resorcin (JAN); Resorcin (TN)

Classification:
Anatomical Therapeutic Chemical (ATC) classification > D DERMATOLOGICALS > D10 ANTI-ACNE PREPARATIONS > D10A ANTI-ACNE PREPARATIONS FOR TOPICAL USE > D10AX Other anti-acne preparations for topical use > D10AX02 Resorcinol
Anatomical Therapeutic Chemical (ATC) classification > S SENSORY ORGANS > S01 OPHTHALMOLOGICALS > S01A ANTIINFECTIVES > S01AX Other antiinfectives > S01AX06 Resorcinol
Therapeutic category of drugs in Japan > 2  Agents affecting individual organs > 26  Epidermides > 261  Antimicrobial agents > 2619  Others
Risk category of Japanese OTC drugs > Second-class OTC drugs > Inorganic and organic chemicals > Resorcin

Comment:
Same as: C01751
Therapeutic category: 2619
ATC code: D10AX02 S01AX06
Chemical structure group: DG00438
Product (DG00438): D00133<JP>

Cross-references:
CAS: 108-46-3
PubChem: 7847201
PDB-CCD: RCO[PDBj]
LigandBox: D00133
NIKKAJI: J2.863K
